Curated chemical-gene interactions, Comparative Toxicogenomics Database
Organism: Homo sapiens

The compound results in increased activity of protein:
- AR (PMID 28803809)

Interactions in context:
- the compound binds to and results in increased activity of AHR protein (PMID 26141390)

Compound: benzanthrone (MeSH C012768)
